A drug group

## Class
  Neuropsychiatric agent
  DG03199  Antiepileptic agent
  DG02031  Hydantoin antiepileptic
  Metabolizing enzyme substrate
  DG01642  CYP2C9 substrate
  DG01639  CYP2C19 substrate
  Metabolizing enzyme inducer
  DG02891  CYP2B6 inducer
  DG02853  CYP3A/CYP3A4 inducer
  Transporter inducer
  DG01893  ABCB1 inducer

Name of this drug group: Phenytoin
KEGG drug group DG00846

## Members
  D00512  Phenytoin (JP19/USP/INN)  <JP/US>
  D02103  Phenytoin sodium (USP); Phenytoin sodium for injection (JP19)  <JP/US>

## Comment
  ATC code: N03AB02
